# N-Acetyl-alpha-neuraminyl-(2->3)-beta-D-galactosyl-(1->3)-N-acetyl-beta-D-glucosaminyl-R
KEGG compound C22294

Properties
- Formula: C25H41N2O19R

Reactions
- CMP-N-acetylneuraminate + N-Acetyl-alpha-neuraminyl-(2->3)-beta-D-galactosyl-(1->3)-N-acetyl-beta-D-glucosaminyl-R <=> CMP + N-Acetyl-alpha-neuraminyl-(2->3)-beta-D-galactosyl-(1->3)-[N-acetyl-alpha-neuraminyl-(2->6)]-N-acetyl-beta-D-glucosaminyl-R (R12636, EC 2.4.3.10)

Comment
- Generic compound in reaction hierarchy
